PNMA5 (Homo sapiens): relations recorded in Comparative Toxicogenomics Database

PNMA5 is affected by aflatoxin B1 [PMID 22100608]; benzo[a]pyrene [PMID 27901495]; lead(0) [PMID 28903495]; silicon dioxide [PMID 25895662]; valproic acid [PMID 29154799].